Pathway: 7-cyano-7-deazaguanine biosynthesis
Organism: Archaeoglobus fulgidus (strain ATCC 49558 / DSM 4304 / JCM 9628 / NBRC 100126 / VC-16)

Class: Purine metabolism

Member: 7-cyano-7-deazaguanine synthase, gene queC (AF_0442), UniProt O29807, EC 6.3.4.20
  7-carboxy-7-carbaguanine + NH4(+) + 2 ATP => 7-cyano-7-carbaguanine + 2 AMP + 2 diphosphate + 2 H(+) [RHEA:27982]
  7-carboxy-7-carbaguanine + ATP + H(+) => 7-carboxyadenylyl-7-carbaguanine + diphosphate [RHEA:85175]
  7-carboxyadenylyl-7-carbaguanine + NH4(+) => 7-amido-7-carbaguanine + AMP + 2 H(+) [RHEA:85179]
  7-amido-7-carbaguanine + ATP => 7-iminomethyladenylyl-7-carbaguanine + diphosphate [RHEA:85183]
  7-iminomethyladenylyl-7-carbaguanine => 7-cyano-7-carbaguanine + AMP + H(+) [RHEA:85187]
  Cofactors: Zn(2+)
  Function: Catalyzes the ATP-dependent conversion of 7-carboxy-7-deazaguanine (CDG) to 7-cyano-7-deazaguanine (preQ(0)).
  Evidence for the pathway: by sequence model
Member: Putative 6-carboxy-5,6,7,8-tetrahydropterin synthase, gene queD (AF_0440), UniProt O29809, EC 4.1.2.50
  7,8-dihydroneopterin 3'-triphosphate + H2O => 6-carboxy-5,6,7,8-tetrahydropterin + triphosphate + acetaldehyde + 2 H(+) [RHEA:27966]
  Cofactors: Zn(2+)
  Function: Catalyzes the conversion of 7,8-dihydroneopterin triphosphate (H2NTP) to 6-carboxy-5,6,7,8-tetrahydropterin (CPH4) and acetaldehyde. This reaction is the second step in the biosynthesis of 7-cyano-7-deazaguanine (preQ(0)), an intermediate in the biosynthesis of the 7-deazapurine nucleoside queuosine.
  Evidence for the pathway: by similarity
Member: 7-carboxy-7-deazaguanine synthase, gene queE (AF_0441), UniProt O29808, EC 4.3.99.3
  6-carboxy-5,6,7,8-tetrahydropterin + H(+) = 7-carboxy-7-carbaguanine + NH4(+) [RHEA:27974]
  Cofactors: [4Fe-4S] cluster, S-adenosyl-L-methionine, Mg(2+)
  Evidence for the pathway: by sequence model
